A drug

Properties
- Component: Prothrombin, Coagulation factor VII, Coagulation factor IX, Coagulation factor X, Coagulation factor XIIa, Coagulation factor IXa, Coagulation factor Xa, Coagulation factor VIIa, Thrombin

Efficacy
- Bleeding suppressant

The drug described above: Human blood-coagulation factor eight inhibitor bypassing activity complex, dried
KEGG drug D08793
Also called: Anti-inhibitor coagulant complex; Feiba (TN)

Classification
- USP drug classification > Blood Products and Modifiers > Blood Component Deficiency/ Replacement > Blood Component Deficiency/ Replacement, Hemophilia A > Anti-inhibitor Coagulant Complex
- USP drug classification > Blood Products and Modifiers > Blood Component Deficiency/ Replacement > Blood Component Deficiency/ Replacement, Hemophilia B > Anti-inhibitor Coagulant Complex
- Therapeutic category of drugs in Japan > 6  Agents against pathologic organisms and parasites > 63  Biological preparations > 634  Human blood preparations > 6343  Plasma preparations

Comment
- Therapeutic category: 6343
- Product: D08793<JP>

Cross-references
- PubChem: 96025476
